The Respiratory Supercomplex Factor (Rcf) Family (TC 8.A.112)

Transporter Classification Database family. Class 8: Accessory Factors Involved in Transport; subclass 8.A: Auxiliary transport proteins. Superfamily: Ubiquitin Ligase (UL) Superfamily.

The Respiratory Supercomplex Factor (Rcf) Family

The Saccharomyces cerevisiae respiratory supercomplex factor 1 (Rcf1) protein is located in the mitochondrial inner membrane where it is involved in formation of supercomplexes composed of respiratory complexes III and IV. Zhou et al. 2018 reported the solution structure of Rcf1, which forms a dimer in dodecylphosphocholine (DPC) micelles, where each monomer consists of a bundle of five TMSs and a short flexible soluble helix (SH), although a hydropathy plot shows only two peaks of hydrophobicity. Three TM helices are unusually charged and provide the dimerization interface consisting of 10 putative salt bridges, defining a 'charge zipper' motif. The dimer structure is supported by molecular dynamics (MD) simulations in DPC, although the simulations show a more dynamic dimer interface than suggested by the NMR data. CD and NMR data indicate that Rcf1 undergoes a structural change when reconstituted in liposomes, supported by MD data, suggesting that the dimer structure is unstable in a planar membrane environment, leading to a dynamic monomer-dimer equilibrium. The Rcf1 dimer interacts with cytochrome c, suggesting a role as an electron-transfer bridge between complexes III and IV (Zhou et al. 2018). The N-terminal domain with the two prominent TMSs belongs to the Hypoxia-induced protein conserved region (the Hig-1-N family) while the C-terminal domain is a region of low complexity but seems to be distantly related to a large number of proteins of diverse function. It may be truncated or absent in some homologues. These proteins are found mostly in eukaryotes, but some are from bacteria.

The Saccharomyces cerevisiae mitochondrial respiratory supercomplex factor 2 (Rcf2) plays a role in assembly of supercomplexes composed of cytochrome bc1 (complex III) and cytochrome c oxidase (complex IV). Zhou et al. 2018 expressed the Rcf2 protein in Escherichia coli, refolded it, and reconstituted it into dodecylphosphocholine (DPC) micelles. The structural properties of Rcf2 were studied by solution NMR, and near complete backbone assignment of Rcf2 was achieved. The secondary structure of Rcf2 contains seven helices, of which five are putative transmembrane (TM) helices, including, unexpectedly, a region formed by a charged 20-residue helix at the C terminus. Further studies demonstrated that Rcf2 forms a dimer, and the charged TM helix is involved in this dimer formation. These results hellp provide a basis for understanding the role of this assembly/regulatory factor in supercomplex formation and function (Zhou et al. 2018).